6-Hydroxymellein (cpd01589) in ModelSEED biochemistry

formula C10H10O4, charge 0, mass 194.0; SMILES C[C@@H]1Cc2cc(O)cc(O)c2C(=O)O1; InChIKey DHLPMLVSBRRUGA-RXMQYKEDSA-N

Synonyms: (-)-6-hydroxymellein; (3R)-3,4-dihydro-6,8-dihydroxy-3-methyl-isocoumarin; (3R)-6,8-dihydroxy-3-methyl-3,4-dihydro-1H-isochromen-1-one; (R)-(-)-6-hydroxymellein; (R)-3,4-dihydro-6,8-dihydroxy-3-methyl-1H-2-benzopyran-1-one; (R)-6-hydroxymellein; 3,4-Dihydro-6,8-dihydroxy-3-methylisocoumarin; 6,8-Dihydroxy-3-methyl-3,4-dihydroisocoumarin

KEGG C02379; MetaCyc 6-HYDROXYMELLEIN; ChEBI 16368

Formed in:
- NADPH + Acetyl-CoA + 5 H+ + 4 Malonyl-CoA => H2O + NADP + 5 CoA + 4 CO2 + 6-Hydroxymellein (rxn24287)
- 7 H+ + 5 Malonyl-CoA + Donor-H2 <=> H2O + 5 CoA + 5 CO2 + 6-Hydroxymellein + Sulfur-Acceptors (rxn55820)
Consumed in:
- S-Adenosyl-L-methionine + 6-Hydroxymellein <=> S-Adenosyl-homocysteine + H+ + 6-Methoxymellein (rxn02765, EC 2.1.1.108)
- S-Adenosyl-L-methionine + 6-Hydroxymellein <=> S-Adenosyl-homocysteine + H+ + 6-methoxymellein (rxn48963)
- Farnesyldiphosphate + 6-Hydroxymellein => PPi + verruculide C (rxn55821)